MNXR171369: reaction in the MetaNetX namespace

Reaction: L-cysteinyl-[protein] (MNXM1089926) + (9Z)-octadecenoyl-CoA (MNXM1364155) = S-(9Z-octadecenoyl)-L-cysteinyl-[protein] (MNXM1091074) + CoA (MNXM727276)
Not balanced or not checked.

The same reaction in each source database:
- Rhea 59744: L-cysteinyl-[protein] + (9Z)-octadecenoyl-CoA = S-(9Z-octadecenoyl)-L-cysteinyl-[protein] + CoA
